Organism: Homo sapiens
Source: CORUM
Cell line: HEK293T cells
Purification: coimmunoprecipitation
Reference: PMID 24668814

Subunits (2):
- REEP1 (receptor accessory protein 1): Receptor expression-enhancing protein 1
- ZFYVE27 (zinc finger FYVE-type containing 27): Protrudin

Complex: REEP1-ZFYVE27 complex
Protrudin is an integral membrane protein that regulates polarized vesicular trafficking in neurons. It possesses a hairpin domain and interacts with HSP-related proteins including myelin proteolipid protein 1 (SPG2), atlastin-1 (SPG3A), REEP1 (SPG31), REEP5 (similar to REEP1), Kif5A (SPG10), Kif5B, Kif5C, andreticulon 1, 3, and 4 (similar to reticulon 2, SPG12). Membrane topology analysis indicated that one of three hydrophobic segments of protrudin forms a hydrophobic hairpin domain similar to those of other SPG proteins. Protrudin was found to localize predominantly to the tubular endoplasmic reticulum (ER), and forced expression of protrudin promoted the formation and stabilization of the tubular ER network. Protrudin facilitates the interaction of Kif5 with Rab11, VAP family proteins, Surf4, and reticulon proteins, suggesting that it serves as an adaptor protein and that the protrudin-Kif5 complex contributes to the transport of these proteins in neurons.
Synonyms: Protrudin-REEP1 complex; SPG31-SPG33 complex
Functions: endoplasmic reticulum; vesicle-mediated transport; endoplasmic reticulum tubular network formation; endoplasmic reticulum tubular network maintenance
Disease: The protrudin gene (ZFYVE27) is mutated in a subset of individuals with hereditary spastic paraplegia (HSP), and protrudin is therefore also referred to as spastic paraplegia 33 (SPG33). It is suggested that protrudin contributes to the regulation of ER morphology and function, and that its deregulation by mutation is a causative defect in HSP.
